Apigenin Ameliorates Hyperuricemia and Renal Injury through Regulation of Uric Acid Metabolism and JAK2/STAT3 Signaling Pathway
Apigenin Ameliorates Hyperuricemia and Renal Injury through Regulation of Uric Acid Metabolism and JAK2/STAT3 Signaling Pathway. Tianyuan Liu, et al. Pharmaceuticals (Basel). 2022 Nov;15(11):1442. PMC9697024, F8

Apigenin may ameliorate HUA and renal injury through regulation of UA metabolism and the JAK2/STAT3 signaling pathway. The black arrow indicates the changes of biomarkers in HUA mice induced by PO and Hypox, and the red arrow indicates the changes of biomarkers in HUA mice after apigenin intervention.

Possible Homo sapiens genes, matched automatically to the figure's text: JAK2, STAT3, SOCS3
Possible Mus musculus genes, matched automatically to the figure's text: Jak2, Stat3, Socs3
